Automatic matches of the figure's words to Homo sapiens gene names (unchecked): PDK1, TSC1, TSC2, RHEB, EIF4E, ARC

Caption: Neonatal seizures induce intense synaptic activity followed by rapid increases in extracellular glutamate and BDNF levels (within 1 h post-HS; ). Activation of glutamate receptors, including NMDA receptors (NMDARs) and Ca2+-permeable AMPA receptors (CP-AMPARs) , followed by opening of L-type voltage-gated Ca2+ channels (VGCCs), results in increased Ca2+ influx. Enhanced expression and function of BDNF activates the membrane-bound tyrosine kinase B receptors (TRKBRs) and, together with Ca2+ influx, leads to the recruitment of the PI3K/PDK1/Akt and the Ras/MEK/ERK signaling pathways (within 1–3 h post-HS; ). Akt- and ERK-dependent inactivation of Tsc1/Tsc2 complex results in activation of Rheb GTP-ase, and subsequent induction of mTORC1 activity (within 12–24 h post-HS; ). In turn, the mTORC1 may inhibit 4EBP1 and enhance the activity of p70S6K at 12 h post-HS, leading to enhanced eIF4E and S6 signaling, and increased protein translation at 24 h post-HS. The negative feedback inhibition between p70S6K and PI3K may account for the time lag between p70S6K and S6 phosphorylation changes. Altered TORC1-dependent translation of synaptic plasticity proteins (such as PSD-95, CamKII, Arc, GluR1) , , among with other important cellular processes regulated by the mTORC1 kinase (autophagy, ribosomal biogenesis and cellular metabolism) , may lead to both short-term and long-term neuronal hyperexcitability (), enhancement of synaptic function (), epilepsy (), and autism-like behaviors (). Treatment with the mTORC1 inhibitor rapamycin immediately before and after neonatal seizures reverses both early and late neurological and behavioral consequences (– ).
Paper: The Interaction between Early Life Epilepsy and Autistic-Like Behavioral Consequences: A Role for the Mammalian Target of Rapamycin (mTOR) Pathway. Delia M. Talos, et al. PLoS One. 2012;7(5):e35885. PMC3342334, F9
Pathway figure: Interaction between Early Life Epilepsy and Autistic-Like Behavioral Consequences: A Role for the Mammalian Target of Rapamycin (mTOR) Pathway
